VPS33B: pathway-derived functional interactions
Reactome functional interaction network. Organism: Homo sapiens.

- VPS33B is acted on by [catalysis] RPS27A, UBA52, UBB, UBC.
- VPS33B is functionally linked, without direction, to [same complex] VPS11, VPS16, VPS18, VPS33A, VPS39, VPS41, VPS45.